A KEGG ortholog group

Functional classification
- KEGG Orthology (KO) > Brite Hierarchies > Protein families: genetic information processing > Ribosome biogenesis
- Ribosome biogenesis > Eukaryotic type > Other ribosome biogenesis factors

The ortholog described above: ribosomal lysine N-methyltransferase 2
KEGG ortholog K27349
Symbol: RKM2
EC: 2.1.1.-

Genes in model organisms
- Saccharomyces cerevisiae (budding yeast): RKM2

References
- Porras-Yakushi TR et al. A novel SET domain methyltransferase in yeast: Rkm2-dependent trimethylation of ribosomal protein L12ab at lysine 10. J Biol Chem 281:35835-45 (2006) PMID:17005568
